Organism: Actinobacillus pleuropneumoniae serovar 7 str. AP76
Source: RegPrecise 3
Regulator type: Transcription factor
Regulation mode: repressor
Size: 2 genes in 2 operons
Method: comparative genomics reconstruction; positions are relative to the first gene's start codon

Regulated operons:
- gntU. Sites: TAATGTTACAGGTAACATTA at -131 (score 6); TTATGTTACCAGTAACAATT at -42 (score 6.2). Genes: gntU (APP7_1725): Low-affinity gluconate transporter.
- gntK. Sites: AATTGTTACTGGTAACATAA at -155 (score 6.2); TAATGTTACCTGTAACATTA at -66 (score 6). Genes: gntK (APP7_1726): Thermoresistant gluconokinase (EC 2.7.1.12).

Regulon: GntR regulon
Biological process: Gluconate utilization
Effector: Gluconate
Regulator family: LacI
Regulator locus tag: APP7_1727
Regulog: GntR - Pasteurellales
